# ATP-dependent RNA helicase DDX50
KEGG ortholog K13183
Symbol: DDX50
EC: 5.6.2.7

## Functional classification
  KEGG Orthology (KO) > Brite Hierarchies > Protein families: genetic information processing > Spliceosome
  Enzymes > 5. Isomerases > 5.6  Isomerases altering macromolecular conformation > 5.6.2  Enzymes altering nucleic acid conformation > 5.6.2.7  DEAD-box RNA helicase
  Spliceosome > Other splicing related proteins > Spliceosome associated proteins (SAPs) > RNA helicase-like proteins

## Genes in model organisms
  Homo sapiens (human): DDX50
  Mus musculus (house mouse): Ddx50
  Rattus norvegicus (rat): Ddx50

## Cross-references
  GO: 0003724

## References
  Valdez BC et al. Expression, cellular localization, and enzymatic activities of RNA helicase II/Gu(beta). Exp Cell Res 276:249-63 (2002) PMID:12027455
  Ohnishi S et al. Solution structure of the GUCT domain from human RNA helicase II/Gu beta reveals the RRM fold, but implausible RNA interactions. Proteins 74:133-44 (2009) PMID:18615715
